OptFlux repository model iTO977: Cyanoamino acid metabolism
Organism: Saccharomyces cerevisiae S288C
2 reactions and 3 genes.

reaction | equation | compartment | EC | gene rule | PMID
Probable hydrolase NIT2 | alpha-aminopropiononitrile_C3H6N2 -> L-alanine_C3H7NO2 + NH3_H3N | cytoplasm | 3.5.-.- | (NIT1 [YIL164C] or NIT2 [YJL126W]) or NIT3 [YLR351C] | -
Probable hydrolase NIT2 | gamma-amino-gamma-cyanobutanoate_C5H8N2O2 -> L-glutamate_C5H9NO4 + NH3_H3N | cytoplasm | 3.5.-.- | (NIT1 [YIL164C] or NIT2 [YJL126W]) or NIT3 [YLR351C] | -